Relations of Homo sapiens GJB2 in Comparative Toxicogenomics Database, through Pathway Commons
This database curates links between chemicals and genes. Its gene-to-gene pairs are inferred by rule, often only because both genes are linked to the same chemical, so the cited papers may not show a direct effect.

GJB2 changes the state of CASP3 [PMID 23747833]; PTK2 [PMID 23747833].
GJB2 has its expression controlled by NOG [PMID 27188386]; PPARA [PMID 19710929]; TGFB1 [PMID 30165855].
GJB2 is affected by 17beta-estradiol [PMID 12370124, 15289156, 20660070, 23144751, 26945725, 30165855 and 1 more]; 4,4'-sulfonyldiphenol [PMID 31601247]; 8-Br-cAMP [PMID 22079614]; Indeno[1,2,3-cd]pyrene [PMID 32251684]; N(alpha)-methyl-L-tryptophan [PMID 31054353]; Resveratrol [PMID 25888808]; S-(1,2-dichlorovinyl)-L-cysteine [PMID 35811015]; aflatoxin B1 [PMID 19770486, 20106945, 27153756]; aldehyde [PMID 25014914]; all-trans-retinoic acid [PMID 16029656, 21934132, 23747833]; arsenite(3-) [PMID 23974009]; benzo[a]pyrene [PMID 20064835, 21839799, 22316170, 27901495, 30453624, 34283317]; benzo[e]pyrene [PMID 30157460]; bis(2-chloroethyl) sulfide [PMID 25102026]; bisphenol A [PMID 22687993, 26063408, 30187510, 30816183, 31601247, 33221593 and 1 more]; butan-1-ol [PMID 29432896]; butanal [PMID 26079696]; calcitriol [PMID 21592394, 26485663]; carbamazepine [PMID 25979313]; chenodeoxycholic acid [PMID 33819548]; chloropicrin [PMID 26352163, 28476498]; cocaine [PMID 12629581]; cyclosporin A [PMID 20106945, 33819548]; deoxycholic acid [PMID 33819548]; dorsomorphin [PMID 27188386].
GJB2 is affected by entinostat [PMID 27188386]; ethylparaben [PMID 37690743]; fonofos [PMID 22847954]; fulvestrant [PMID 30187510]; glycochenodeoxycholic acid [PMID 33819548]; glycocholic acid [PMID 33819548]; glycodeoxycholic acid [PMID 33819548]; isobutanol [PMID 29432896]; lipopolysaccharide [PMID 25613284, 35811015]; mercury dibromide [PMID 27188386]; mercury dichloride [PMID 18409822]; methapyrilene [PMID 30157460]; nefazodone [PMID 33819548]; oleamide [PMID 23747833]; panobinostat [PMID 27188386]; paracetamol [PMID 21420995, 29067470, 33819548]; parathion [PMID 22847954]; pentanal [PMID 26079696]; phenylmercury acetate [PMID 26272509, 27188386]; pirinixic acid [PMID 19710929]; progesterone [PMID 20660070, 21558462]; propanal [PMID 26079696]; silicon dioxide [PMID 25895662]; simvastatin [PMID 17428261]; sodium arsenite [PMID 28595984, 34032870].
GJB2 is affected by tartrazine [PMID 33819548]; temozolomide [PMID 31758290]; terbufos [PMID 22847954]; testosterone [PMID 21592394]; trichostatin A [PMID 24935251]; valproic acid [PMID 17292431, 23179753, 24383497, 24935251, 25979313, 26272509 and 3 more]; zoledronic acid [PMID 24714768].